Reactome pathway analysis of significant transcripts
Metabolomic, transcriptomic and genetic integrative analysis reveals important roles of adenosine diphosphate in haemostasis and platelet activation in non‐small‐cell lung cancer. Long T. Hoang, et al. Mol Oncol. 2019 Nov;13(11):2406-2421. PMC6822241, F3

Reactome pathway analysis of significant transcripts. Significantly different transcript abundances in LUSC (N = 1979) and LUAD tumours (N = 931). The top 15 over‐represented pathways in LUSC (A) are shown. The level of significance is indicated by the intensity of red on the −log10 scale P‐value. Cell cycle and ECM‐receptor interaction signalling are the most significant in both LUSC and LUAD. However, p53 signalling is only significantly upregulated in LUSC tumours (B) and not in LUAD tumours (C). Genes that were found to be differentially expressed in the tumours in comparison with normal tissues are shown in red (more abundant) or green (less abundant). Genes that were found not to be significant are shown in grey.
